stigmastanol
Rattus norvegicus, Comparative Toxicogenomics Database, MeSH C021255

Effects on cell and tissue processes:
- [acetosulfame affects metabolic process] which results in decreased abundance of stigmastanol, in Feces (PMID 35588986)
